CTP biosynthesis via de novo pathway in Paracoccus zeaxanthinifaciens

Class: Pyrimidine metabolism

Sub-pathway: UDP from UMP (UMPK route)
Step 1 of 1: Uridylate kinase, gene pyrH, UniProt P59005, EC 2.7.4.22
  UMP + ATP = UDP + ADP [RHEA:24400]
  Regulation: Allosterically activated by GTP. Inhibited by UTP.
  Location: Cytoplasm
  Function: Catalyzes the reversible phosphorylation of UMP to UDP.
  Evidence for the pathway: by sequence model
